Relations of Homo sapiens MMRN2 in Comparative Toxicogenomics Database, through Pathway Commons
Pathway Commons computed the links between genes from records about chemicals. Many just mean that two genes share a chemical or a treatment in the cited papers.

MMRN2 has its expression controlled by ADIRF-AS1 [PMID 33656867]; TGFB1 [PMID 30165855].
MMRN2 is affected by 17beta-estradiol [PMID 30165855]; Arsenic [PMID 21291286]; N(alpha)-methyl-L-tryptophan [PMID 31054353]; S-(1,2-dichlorovinyl)-L-cysteine [PMID 35811015]; aflatoxin B1 [PMID 27153756]; aristolochic acid A [PMID 33212167]; benzo[a]pyrene [PMID 27901495]; decabromodiphenyl ether [PMID 31675489]; folic acid [PMID 21867686]; lipopolysaccharide [PMID 35811015]; methylarsonous acid [PMID 23487506]; paracetamol [PMID 21420995]; silicon dioxide [PMID 25351596]; sodium arsenite [PMID 29301061]; sulforaphane [PMID 31838189]; titanium dioxide [PMID 34973136]; triclosan [PMID 30510588]; valproic acid [PMID 25979313, 28001369, 29154799].